Pathway figure: P-TEFb complex activation following activation of the A1-AR or ETR
Paper: Differential Activation of P-TEFb Complexes in the Development of Cardiomyocyte Hypertrophy following Activation of Distinct G Protein-Coupled Receptors. Ryan D. Martin, et al. Mol Cell Biol. 2020 Jul;40(14):e00048-20. PMC7324848, FIG 10
Candidate Homo sapiens genes, from OCR of the figure and alias matching: CDK9, BRD4, AFF4, TF, CTD

Caption: Model of P-TEFb complex activation following activation of the α1-AR or ETR. Both the ETR and α1-AR activate a signaling cascade that increases active P-TEFb and requires subsequent recruitment through the SEC. The α1-AR activation also leads to Brd4-dependent recruitment due to the activation of a PKA signaling pathway.
